Organism: Escherichia coli K-12

Subunits:
Putative aliphatic sulfonates transport permease protein ssuC (ssuC, UniProt P75851). Involved in transporter activity. Part of a binding-protein-dependent transport system for aliphatic sulfonates. Probably responsible for the translocation of the substrate across the membrane.
Aliphatic sulfonates import ATP-binding protein SsuB (ssuB, UniProt P0AAI1), EC 3.6.3.-. Involved in nucleotide binding. Part of the ABC transporter complex SsuABC involved in aliphatic sulfonates import. Responsible for energy coupling to the transport system (Probable).
Putative aliphatic sulfonates-binding protein (ssuA, UniProt P75853). Involved in sulfur compound metabolic process. Part of a binding-protein-dependent transport system for aliphatic sulfonates. Putative binding protein.

Transport:
Cysteine-S-sulfate [Periplasmic Space] + Adenosine triphosphate [Cytosol] + Water [Cytosol] => Cysteine-S-sulfate [Cytosol] + Adenosine diphosphate [Cytosol] + Phosphate [Cytosol] + Hydrogen Ion [Cytosol]; enzyme in Inner Membrane

Enzyme or complex:  aliphatic sulfonate ABC transporter